Relationship of EC autophagy and function and EC autophagy-related mechanisms in sepsis
Sepsis-Induced Endothelial Dysfunction: Permeability and Regulated Cell Death. Wei Zhang, et al. J Inflamm Res. 2024;17(NA). PMC11612565, F6

The relationship of EC autophagy and function and EC autophagy-related mechanisms in sepsis. The impact of EC autophagy on its function is controversial. Late endosomal-dependent mitophagy induced by the SIRT1-Rab7 axis can attenuate NLRP3 and STING activation, thereby improving EC dysfunction, including inflammation and barrier function. APOL1 risk variants can inhibit mitophagy, leading to the leakage of mtDNA into the cytoplasm, activation of NLRP3 and STING, and ultimately resulting in EC dysfunction. However, EC autophagy activated by thrombin or beclin 1 increases the degradation of VE-cadherin, which is important in maintaining EC barrier function. Moreover, EC autophagy-related mechanisms are mainly involved in the mTOR signaling pathway. Non-coding RNAs, such as circEXOC5, miR-210-3p, and miR-300, can also regulate EC autophagy. Created in BioRender. Jiang, L. (2024) http://BioRender.com/r00x283

Automatic matches of the figure's words to Homo sapiens gene names (unchecked): APOL1, SIRT1, NLRP3, CDH5, MIF, CD74, PTBP1, SKP2, RUNX2, MTOR, MIR300, NAMPT, ATG7
